Pathway figure: Current strategies for targeting the epidermal growth factor receptor (EGFR) pathway
Paper: Recent Advances in Targeting the EGFR Signaling Pathway for the Treatment of Metastatic Colorectal Cancer. Yuji Miyamoto, et al. Int J Mol Sci. 2017 Apr;18(4):752. PMC5412337, F1
Candidate Homo sapiens genes, from OCR of the figure and alias matching: EGF, HGF, STAT3, MTOR

Caption: Current strategies for targeting the epidermal growth factor receptor (EGFR) pathway. EGF receptors (Blue) activate survival signaling pathways including RAS/MAPK and PI3K/AKT signaling pathway leading to cell growth and proliferation. HGF/MET (green) signaling also promotes cell growth and proliferation through RAS/MAPK and STAT3 phosphorylation. Regular arrow: activates, Arrow ending with a straight line: inhibits.
